Text mining of the figure suggests these Homo sapiens genes: CBS, MTHFR, TH, TPH2
Text mining of the figure suggests these Mus musculus genes: thf, Cbs, Mthfr, Th, Tph2

Caption: Pathophysiology of autism based on our findings showing the impact of reactive oxygen species (ROS) at different levels of intermediary metabolism and the consequences of brain 5-methyltetrahydrofolate (5-methyl THF) deficiency due to FRα autoimmunity. ROS inhibits B12-methionine synthase (B12-MS) activity and stimulates cystathionine beta synthase (CBS) activity, shifting the homocysteine accumulation from the methionine cycle into the transsulfuration pathway with increased production of the natural antioxidant glutathione. Superoxide anions also react with NO at the level of NO-synthase (NOS1) to form peroxynitrite instead of NO, which predisposes to apoptosis and nitrosylation of tyrosine and cysteine. Nitrosative stress affects activity of tryptophan (TPH2) and tyrosine hydroxylases (TH), the rate-limiting enzymes for serotonin, and dopamine synthesis. In addition, ROS catabolize 5-methyl-THF and impair folate uptake and transcellular transport across the choroid plexus and placental barriers due to interaction with FRα and RFC1 folate transporters. FRα autoantibodies also impair folate transport to the fetus and brain. The resulting brain folate deficiency predisposes to reduce SAM production and SAM-dependent methyl-transfer reactions and reduces purine and thymidine synthesis with diminished GTP and BH4 production. The diminished BH4 availability as the shared cofactor of the enzymes TH, TPH2, and NOS1 will therefore reduce their enzyme activity. Reduction of the activated methyl group donor SAM downregulates DNA methylation and affects posttranslational modifications of histones (methylation and trimethylation of histones), thereby impeding the homeostatic balance between gene transcription and silencing. In addition, folate deficiency is accompanied by overexpression of histone deacetylases, which further leads to abnormal gene silencing. The shutdown in expression of specific sets of genes will affect neuronal growth, pruning, and differentiation. Abbreviations: GTPCH: GTP-cyclohydrolase I; Arg: arginine; Cyst: cysteine; Tyr: tyrosine; Trp: tryptophan; MTHFR: methylenetetrahydrofolate reductase; RFC1: reduced folate carrier-1 (reproduced with permission from []).
Paper: Oxidative Stress, Folate Receptor Autoimmunity, and CSF Findings in Severe Infantile Autism. Vincent T. Ramaekers, et al. Autism Res Treat. 2020;2020:9095284. PMC7688371, F1
Pathway figure: Oxidative Stress, Folate Receptor Autoimmunity, and CSF Findings in Severe Infantile Autism
